Caption: Overview of NetPathID. This figure describes steps to discover disrupted pathways across cancers. The aim of the approach is to integrate the copy number data with protein-protein interaction networks to quantify pathway activity for discovering disrupted pathways across cancers. (A) A list of significantly altered genes residing in copy number regions is generated using GISTIC. (B) We initialize activity scores of these genes using their average log2 ratios of amplification or deletion in copy number data, and overlay initial gene activity scores on the protein-protein interaction networks. To fully utilize network topological information, we apply a label propagation algorithm to assign gene activity scores to all the genes in the protein-protein interaction networks (see “Methods” section). (C) Finally, pathway activity scores are computed by average activity scores of member genes in each predefined pathway from prior knowledge (e.g. pathway database or conserved subnetworks in the protein-protein interaction networks cross species). We repeat step (A) and (B) to generate a matrix containing pathway activity scores from multiple cancer types.
Paper: Large-scale integrative network-based analysis identifies common pathways disrupted by copy number alterations across cancers. Tae Hyun Hwang, et al. BMC Genomics. 2013;14:440-440. PMC3703268, F2
Pathway figure: Overview of NetPathID
